Medigoxin
Homo sapiens, Comparative Toxicogenomics Database, MeSH D008520

Effects on cell and tissue processes:
- Medigoxin results in decreased regulation of heart rate, in Heart (PMID 402273)
